# CHRNA3+CHRNB4
Organism: Homo sapiens
Identifier: complex of P30926_P32297

Regulation collected from pathway and interaction resources:
CHAT+SLC10A4 complex acts on CHRNA3+CHRNB4 [CellChatDB, CellPhoneDB; PMID 25176177, 33674322]
CHAT+SLC18A3 complex acts on CHRNA3+CHRNB4 [CellChatDB, CellPhoneDB; PMID 33674322]
Signalling regulators without a cited paper, each acts on CHRNA3+CHRNB4: CHAT+SLC5A7 [CellPhoneDB]

Intercellular roles and location: cell surface, ion channel, plasma membrane, receptor, transmembrane, transporter